Regulon: BirA regulon
Species: Blautia hansenii DSM 20583
Database: RegPrecise 3
Biological process: Biotin biosynthesis
Effector: Biotin
Regulator family: BirA
Regulator locus tag: BLAHAN_00126
Regulog: BirA - Clostridia-3
Regulator type: Transcription factor
Regulation mode: repressor
Size: 2 genes in 1 operons
Method: comparative genomics reconstruction; positions are relative to the first gene's start codon

Regulated operons:
- bioY-PF06935. Site: TTGTAAAC-(16)-GTTGACAA at -94 (score 8.9). Genes: bioY (BLAHAN_02475): Substrate-specific component BioY of biotin ECF transporter; PF06935 (BLAHAN_02474): Protein of unknown function DUF1284.
